Ligand: Slc6a6+Gad1
Organism: Mus musculus

Receptors in cell-cell communication lists:
Gabbr1 (Gamma-aminobutyric acid type B receptor subunit 1): listed by CellChatDB v2; GABA-B signalling; non-protein signaling; PMID 32871173, 30541966
Gabbr2 (Gamma-aminobutyric acid type B receptor subunit 2): listed by CellChatDB v2; GABA-B signalling; non-protein signaling; PMID 32871173, 30541966
Gabra1+Gabrb2: listed by CellChatDB v2; GABA-A signalling; non-protein signaling; PMID 34417930, 23038269
Gabra1+Gabrb2+Gabrd: listed by CellChatDB v2; GABA-A signalling; non-protein signaling; PMID 34417930, 23038269
Gabra1+Gabrb2+Gabrg2: listed by CellChatDB v2; GABA-A signalling; non-protein signaling; PMID 34417930, 23038269
Gabra1+Gabrb3: listed by CellChatDB v2; GABA-A signalling; non-protein signaling; PMID 34417930, 23038269
Gabra1+Gabrb3+Gabrg2: listed by CellChatDB v2; GABA-A signalling; non-protein signaling; PMID 34417930, 23038269
Gabra2+Gabrb3+Gabrg2: listed by CellChatDB v2; GABA-A signalling; non-protein signaling; PMID 34417930, 23038269
Gabra3+Gabrb3+Gabre: listed by CellChatDB v2; GABA-A signalling; non-protein signaling; PMID 34417930, 23038269
Gabra3+Gabrb3+Gabrg2: listed by CellChatDB v2; GABA-A signalling; non-protein signaling; PMID 34417930, 23038269
Gabra3+Gabrb3+Gabrq: listed by CellChatDB v2; GABA-A signalling; non-protein signaling; PMID 34417930, 23038269
Gabra4+Gabrb2+Gabrd: listed by CellChatDB v2; GABA-A signalling; non-protein signaling; PMID 34417930, 23038269
Gabra4+Gabrb3+Gabrd: listed by CellChatDB v2; GABA-A signalling; non-protein signaling; PMID 34417930, 23038269
Gabra4+Gabrb3+Gabrg2: listed by CellChatDB v2; GABA-A signalling; non-protein signaling; PMID 34417930, 23038269
Gabra5+Gabrb3+Gabrg2: listed by CellChatDB v2; GABA-A signalling; non-protein signaling; PMID 34417930, 23038269
Gabra6+Gabrb3+Gabrd: listed by CellChatDB v2; GABA-A signalling; non-protein signaling; PMID 34417930, 23038269
Gabra6+Gabrb3+Gabrg2: listed by CellChatDB v2; GABA-A signalling; non-protein signaling; PMID 34417930, 23038269